Target: NADPH oxidase 4
Class: enzyme
Family: NADPH oxidases
Genes: human NOX4; mouse Nox4; rat Nox4

Ligands:
- GKT136901 (inhibitor, inhibition, selective; pKi 6.8; human; PMID 20942471)
- GLX351322 (inhibitor, inhibition; pIC50 5.3; human; PMID 26118714)
- compound 7c [PMID: 22041175] (inhibitor, inhibition, selective; pKi 7.1; human; PMID 22041175)
- compound 87 [PMID: 20942471] (inhibitor, inhibition; pKi 7.3; human; PMID 20942471)
- setanaxib (inhibitor, inhibition, selective; pKi 7.0; human; PMID 22806357)